Lovastatin nonaketide synthase, enoyl reductase component lovC (gene LOVC, UniProt Q9Y7D0, HMDBP13610); also called Lovastatin biosynthesis cluster protein C, Trans-enoyl reductase lovC

Organism: Aspergillus terreus
EC: 2.3.1.161
Specific function: Trans-enoyl reductase; part of the gene cluster that mediates the biosynthesis of lovastatin (also known as mevinolin, mevacor or monacolin K), a hypolipidemic inhibitor of (3S)-hydroxymethylglutaryl-coenzyme A (HMG-CoA) reductase (HMGR) (PubMed:10334994, PubMed:12929390, PubMed:21495633). The first step in the biosynthesis of lovastatin is the production of dihydromonacolin L acid by the lovastatin nonaketide synthase lovB and the trans-acting enoyl reductase lovC via condensation of one acetyl-CoA unit and 8 malonyl-CoA units (PubMed:10334994, PubMed:10381407, PubMed:19900898, PubMed:22733743). Dihydromonacolin L acid is released from lovB by the thioesterase lovG (PubMed:23653178). Next, dihydromonacolin L acid is oxidized by the dihydromonacolin L monooxygenase lovA twice to form monacolin J acid (PubMed:12929390, PubMed:21495633). The 2-methylbutyrate moiety of lovastatin is synthesized by the lovastatin diketide synthase lovF via condensation of one acetyl-CoA unit and one malonyl-CoA unit (PubMed:19530726, PubMed:21069965). Finally, the covalent attachment of this moiety to monacolin J acid is catalyzed by the transesterase lovD to yield lovastatin (PubMed:10334994, PubMed:17113998, PubMed:18988191, PubMed:19875080, PubMed:24727900). LovD has broad substrate specificity and can also convert monacolin J to simvastatin using alpha-dimethylbutanoyl-S-methyl-3-mercaptopropionate (DMB-S-MMP) as the thioester acyl donor, and can also catalyze the reverse reaction and function as hydrolase in vitro (PubMed:19875080). LovD has much higher activity with LovF-bound 2-methylbutanoate than with free diketide substrates (PubMed:21069965).
Domains: ADH_N (PF08240)

Associated metabolites:
HMG-CoA

Pathways:
lovastatin biosynthesis

Gene Ontology:
Biological process: polyketide biosynthetic process
Molecular function: NADPH binding; oxidoreductase activity; lovastatin nonaketide synthase activity

References:
PMID 10334994, PMID 6933445, PMID 10381407, PMID 12929390, PMID 17113998, PMID 18988191, PMID 19875080, PMID 19530726, PMID 19900898, PMID 21069965, PMID 21495633, PMID 23653178, PMID 29236027, PMID 29932104, PMID 22733743